FADS1 (Homo sapiens): relations recorded in HumanCyc
These relations were computed from reaction records, so a cited paper may support only one of the underlying steps.

FADS1 catalyses a step that precedes the step catalysed by ACOT1 [PMID 10601301]; ELOVL2 [PMID 8096621, 8832760, 10601301, 10769175, 10970790, 12323085 and 6 more]; SOAT1 [PMID 9020103, 10601301].